Pathway figure: Proposed pathway involved in the regulation of the osteoblast F-actin cytoskeleton, based upon previous literature and the current experimental results
Paper: Rho GTPase Signaling and PTH 3–34, but not PTH 1–34, Maintain the Actin Cytoskeleton and Antagonize Bisphosphonate Effects in Mouse Osteoblastic MC3T3-E1 Cells. Nikolas H. Kazmers, et al. Bone. ;45(1):52-60. PMC2722510, F7
Text mining of the figure suggests these Homo sapiens genes: PTH, RHOA, GIP
